Heme exporter protein C (ccmC, b2199, UniProt P0ABM1); also called Cytochrome c-type biogenesis protein CcmC

Organism: Escherichia coli K-12 MG1655
Location: Cell inner membrane; Multi-pass membrane protein
General function: Involved in protein complex assembly
Specific function: Required for the export of heme to the periplasm for the biogenesis of c-type cytochromes

Metabolites
Adenosine triphosphate; ADP; Heme; Hydrogen ion; Phosphate; Water

Gene Ontology
Component: cell part; membrane
Function: cofactor transporter activity; heme transporter activity; transporter activity
Process: cellular component assembly; cellular component organization; cellular component organization or biogenesis; cellular protein complex assembly; cofactor transport; cytochrome complex assembly; establishment of localization; heme transport; macromolecular complex assembly; protein complex assembly; respiratory chain complex IV assembly; transport

References
PMID 9278503, PMID 15919996, PMID 16738553, PMID 7635817